# Retinal cone rhodopsin-sensitive cGMP 3',5'-cyclic phosphodiesterase subunit gamma (gene PDE6H, UniProt Q13956, HMDBP00561, locus 12p13); also called GMP-PDE gamma

Organism: Homo sapiens
Type: enzyme
Location: Cytoplasmic
General function: Involved in 3',5'-cyclic-nucleotide phosphodiesterase activity
Specific function: Participates in processes of transmission and amplification of the visual signal. cGMP-PDEs are the effector molecules in G-protein-mediated phototransduction in vertebrate rods and cones.
Domains: PDE6_gamma (PF04868)

## Reactions
Guanosine 3',5'-cyclic phosphate + Water = Guanosine monophosphate (experimental data)

## Associated metabolites
Adenosine monophosphate; Cyclic AMP; Cyclic GMP; Guanosine monophosphate; Water; Vardenafil (PMID 18779324)

## Pathways
Purine metabolism (map00230)

## Gene Ontology
Biological process: visual perception; activation of MAPK activity; positive regulation of epidermal growth factor receptor signaling pathway; positive regulation of G-protein coupled receptor protein signaling pathway; response to stimulus
Function: binding; 3',5'-cyclic-nucleotide phosphodiesterase activity; cyclic-nucleotide phosphodiesterase activity; cgmp binding; gmp binding; phosphoric ester hydrolase activity; purine nucleoside binding; nucleoside binding; hydrolase activity; catalytic activity; hydrolase activity, acting on ester bonds; phosphoric diester hydrolase activity
Molecular function: enzyme inhibitor activity; 3',5'-cyclic-GMP phosphodiesterase activity; cGMP binding
Process: multicellular organismal process; system process; neurological system process; sensory perception; sensory perception of light stimulus; visual perception

## References
PMID 15489334, PMID 8786098, PMID 15629837